Homologous recombination
Organism: Canis familiaris. WikiPathways WP1153.
This pathway was inferred from Homo sapiens pathway WP186(r29610)] with a 100% conversion rate.
Classified as: homologous recombination pathway of double-strand break repair

Homologous recombination, also known as general recombination, is a type of genetic recombination in which nucleotide sequences are exchanged between two similar or identical strands of DNA.

Source: Wikipedia

Interactions:
- Strand invasion -> RAD54B

Also drawn, without a connecting line: (NBN, Q5SBJ0_CANFA (MRE11), RAD50); (POLD3, POLD4, POLD1, POLD2); ATM; RPA1; RAD51_CANFA; NP_001006654.2 (BRCA2); RAD52; RAD54B

Genes and proteins (13): POLD3, RAD51, BRCA2, RPA1, NBN, RAD52, POLD4, ATM, RAD54B, MRE11, POLD1, POLD2, RAD50

Diagram labels: Damaged chromatid; Sister chromatid; MRN complex; Pol-delta
References:
- Bruce Alberts et al. (2002) Molecular Biology of the Cell, 4th edition http://www.ncbi.nlm.nih.gov/bookshelf/br.fcgi?book=mboc4&part=A747#A845.